Reaction: (6R)-6-(L-erythro-1,2-Dihydroxypropyl)-5,6,7,8-tetrahydro-4a-hydroypterin (MNXM13607) = (6R)-L-erythro-6,7-dihydrobiopterin (MNXM730235) + H2O (WATER)
Not balanced or not checked.
Compounds:
- (6R)-6-(L-erythro-1,2-Dihydroxypropyl)-5,6,7,8-tetrahydro-4a-hydroypterin (MNXM13607; seedM:cpd17001)
- (6R)-L-erythro-6,7-dihydrobiopterin (MNXM730235; chebi:43120), C9H13N5O3, charge 0, SMILES C[C@H](O)[C@H](O)[C@H]1CNC2=NC(N)=NC(=O)C2=N1
- H2O (WATER; mnx:WATER), H2O, charge 0, SMILES [H]O[H]

The same reaction in each source database:
- ModelSEED: (6R)-6-(L-erythro-1,2-Dihydroxypropyl)-5,6,7,8-tetrahydro-4a-hydroypterin = H2O + Dihydrobiopterin

Names: 4a-hydroxytetrahydrobiopterin dehydratase; HTHBPD
EC numbers: 4.2.1.96 (4a-hydroxytetrahydrobiopterin dehydratase)
Source identifiers: ModelSEED rxn13714
MetaNetX MNXR144871
